CAZyme families acting on xylan

Family to substrate map curated by dbCAN from CAZy.

AA14: lytic xylan monooxygenase / xylan oxidase (C1-hydroxylating) (EC 1.14.99.-)
GH51: beta-xylosidase (EC 3.2.1.37); acts on arabinan
GH26: MLX exo-b-1,4-xylosidase (EC 3.2.1.-)
GH39: beta-xylosidase (EC 3.2.1.37)
AA10: lytic xylan monooxygenase / xylan oxidase (glycosidic bond-cleaving) (EC 1.14.99.-)
AA14: lytic xylan monooxygenase / xylan oxidase (glycosidic bond-cleaving) (EC 1.14.99.-)
CBM15: Binding to xylan and xylooligosaccharides has been demonstrated in the case of Xyn10C of Cellvibrio mixtus.; acts on xylan and xylooligosaccharide
CBM31: Binding to beta-1,3-xylan has been demonstrated for the C-terminal module of the beta-1,3-xylanase of Alcaligenes sp. XY234.; acts on beta-1,3-xylan
CBM36: Modules of approx. 120-130 residues displaying structural similarities to CBM6 modules. The only CBM36 currently characterised, that from Paenbacillus polymyxa xylanase 43A, shows calcium-dependent binding of xylans and xylooligosaccharides. X-ray crystallography shows that there is a direct interaction between calcium and ligand.; acts on xylan and xylooligosaccharide
CBM42: Modules of approx. 160 residues found mostly at the C-terminus of GH54 catalytic domains. Binding to arabinofuranose (present in arabinoxylan) has been demonstrated.; acts on arabinoxylan
CBM60: Modules of approx 120 residues usually found appended to xylanases. The xylan-binding function and the relatedness (circular permutation) to family CBM36 has been demonstrated [PMID: 20659893].
CBM86: Created after the report of an activity [Leth et al. (2018), Nat. Microbiol, PMID:29610517] and a structure [Leth et al. (2019), FEBS J, PMID:31693302] of a xylan-binding module in the Xyn10A protein of Roseburia intestinalis L1-82.
CBM89: beechwood xylan and rye arabinoxylan binding
CBM91: Binding to xylans (birchwood and oat spelt)
CBM91: Created after Ito et al. 2022 [DOI=10.5458/jag.jag.JAG-2022_0001] who demonstrated the xylan binding activity in the PxXyl43A protein (Paenibacillus xylaniclasticus TW1) Modules of ~200aa, frequently associated with GH43 notably.
CE1: diacylglycerol O-acyltransferase (EC 2.3.1.20); acts on Acyl-CoA,Palmitoyl-CoA and other long-chain acyl-CoAs(ester)
CE1: Acetylxylan esterase (EC 3.1.1.72)
CE1: Feruloyl esterase (EC 3.1.1.73); acts on Feruloyl-polysaccharide(esterified sugar)
CE12: Carboxylic ester hydrolase (EC 3.1.1.-); acts on acetyl xylan
CE12: acetyl xylan esterase (EC 3.1.1.72); acts on acetyl xylan
CE16: acetylesterase (active on various carbohydrate acetylesters) (EC 3.1.1.6); acts on various carbohydrate acetyl ester
CE2: acetyl xylan esterase (EC 3.1.1.72); acts on acetylxylan
CE3: acetyl xylan esterase (EC 3.1.1.72); acts on acetylxylan
CE4: acetyl xylan esterase (EC 3.1.1.72); acts on acetylxylan
CE5: acetyl xylan esterase (EC 3.1.1.72); acts on acetylxylan
CE6: acetyl xylan esterase (EC 3.1.1.72); acts on acetylxylan
CE7: acetyl xylan esterase (EC 3.1.1.72); acts on acetylxylan
GH1: beta-xylosidase (EC 3.2.1.37); acts on beta-glucoside, beta-xyloside
GH10: xylan endotransglycosylase (EC 2.4.2.-)
GH10: [retaining] arabinoxylan-specific endo-beta-1,4-xylanase (EC 3.2.1.-); acts on arabinoxylan
GH10: endo-1,3-beta-xylanase (EC 3.2.1.32)
GH10: endo-1,4-beta-xylanase (EC 3.2.1.8)
GH11: exo-1,4-beta-xylosidase (EC 3.2.1.37)
GH11: endo-beta-1,4-xylanase (EC 3.2.1.8)
GH115: xylan alpha-1,2-glucuronidase (EC 3.2.1.131); acts on glucuronoxylan
GH120: beta-xylosidase (EC 3.2.1.37)
GH141: xylanase (EC 3.2.1.8)
GH2: beta-xylosidase (EC 3.2.1.37); acts on beta-xyloside
GH26: beta-1,3-xylanase (EC 3.2.1.32); acts on beta(1,3)-xylan (algae)
GH3: xylan 1,4-beta-xylosidase (EC 3.2.1.37)
GH30: [reducing end] beta-xylosidase (EC 3.2.1.-)
GH30: glucuronoarabinoxylan endo-beta-1,4-xylanase (EC 3.2.1.136)
GH30: beta-xylosidase (EC 3.2.1.37)
GH30: endo-beta-1,4-xylanase (EC 3.2.1.8)
GH4: alpha-glucuronidase (EC 3.2.1.139); acts on alpha-glucuronide in glucuronoxylan
GH43: xylan exo-b-1,3-xylosidase (EC 3.2.1.72); acts on beta-1,3-xylan (algae)
GH43: beta-xylosidase (EC 3.2.1.37)
GH43: alpha-L-arabinofuranosidase (EC 3.2.1.55); acts on arabinoxylan
GH43: xylanase (EC 3.2.1.8)
GH5: arabinoxylan-specific endo-beta-1,4-xylanase (EC 3.2.1.-); acts on arabinoxylans
GH5: endo-beta-1,4-xylanase (EC 3.2.1.8)
GH51: endo-beta-1,4-xylanase (EC 3.2.1.8)
GH52: beta-xylosidase (EC 3.2.1.37)
GH54: beta-xylosidase (EC 3.2.1.37); acts on arabinan, arabinoxylan
GH67: xylan alpha-1,2-glucuronidase (EC 3.2.1.131); acts on xylan side chain
GH67: alpha-glucuronidase (EC 3.2.1.139); acts on xylan side chain
GH8: reducing-end-xylose releasing exo-oligoxylanase (EC 3.2.1.156)
GH8: endo-1,4-beta-xylanase (EC 3.2.1.8)
GH98: endo-beta-1,4-xylanase (EC 3.2.1.8)
AA7: xylooligosaccharide oxidase (EC 1.1.3.-)
AA9: lytic xylan monooxygenase / xylan oxidase (C4-hydroxylating) (EC 1.14.99.-)
CE2: 6-O-glycoside deacetylase (EC 3.1.1.-); acts on acetylxylan
CE2: Acetylmannan esterase (EC 3.1.1.-); acts on acetylxylan
CE2: Acetylesterase (EC 3.1.1.6); acts on acetylxylan
CE4: Acetylesterase (EC 3.1.1.6)
CE7: Carboxylic ester hydrolase (EC 3.1.1.-); acts on acetylxylan
GH10: MLX exo-b-1,4-xylosidase (EC 3.2.1.-)
GH10: reducing end xylan exo-b-1,4-xylosidase (EC 3.2.1.156)
GH10: xylan exo-b-1,4-xylosidase (EC 3.2.1.37)
GH159: a-L-arabinofuranosidase (EC 3.2.1.55)
GH3: xylan endo-b-1,4-xylosidase (EC 3.2.1.8)
GH3: xylan exo-b-1,3-xylosidase (EC 3.2.1.72)
GH30: glucuronoxylan endo-b-1,4-xylosidase (EC 3.2.1.-)
GH30: glucuronoxylan exo-b-1,4-xylobiosidase (EC 3.2.1.-)
GH30: reducing end xylan exo-b-1,4-xylosidase (EC 3.2.1.156)
GH44: xylan endo-b-1,4-xylosidase (EC 3.2.1.8)
GH5: xylan exo-b-1,4-xylosidase (EC 3.2.1.37)
GH51: arabinoxylan exo-a-1,3-L-arabinofuranosidase (EC 3.2.1.-)
GH6: xylan endo-b-1,4-xylosidase (EC 3.2.1.8)
GH62: xylan endo-b-1,4-xylosidase (EC 3.2.1.8)
GH8: xylan endo-b-1,3-xylosidase (EC 3.2.1.32)
GH9: xylan endo-b-1,4-xylosidase (EC 3.2.1.8)